Pathway figure: Protein-bound uremic toxins could take use of five potential toxin-conjugated albumin-receptor pathways to either promote or suppress inflammation
Paper: Uremic toxins are conditional danger- or homeostasis-associated molecular patterns. Yu Sun, et al. Front Biosci (Landmark Ed). ;23:348-387. PMC5627515, Figure 3
Text mining of the figure suggests these Homo sapiens genes: SPARC, RHOA, CDC42, SRC

Caption: Protein-bound uremic toxins could take use of five potential toxin-conjugated albumin-receptor pathways to either promote or suppress inflammation. There are two features for these five pathways: first, each receptor may signal several pathways; and second, downstream pathways connecting to each receptor can be shared. * TGF-β: Transforming growth factor beta; WNT: Wnt signaling pathways; Notch: Notch Signaling Pathway; MAPK: Mitogen-activated protein kinases; Ras: The Ras family; PKC/PI3K/Akt: Protein kinase C, phosphoinositide 3-kinases, protein kinase B; JAK/STAT: Janus kinase/signal transducer and activation of transcription; Src/RhoA/Cdc42: Proto-oncogene tyrosine-protein kinase Src, Ras homolog gene family, member A, Cell division control protein 42 homolog (Ref number 14517321, 25674083, 26055641, 25974754, 26925240).
